Data on one enzyme class from the literature (BRENDA) (part 3 of 9)
Reaction: ATP + (deoxyribonucleotide)n-3'-hydroxyl + 5'-phospho-(deoxyribonucleotide)m = (deoxyribonucleotide)n+m + AMP + diphosphate
Natural substrates and products in Tequatrovirus T4: ATP + (deoxyribonucleotide)n + (deoxyribonucleotide)m -> ? [Lindahl 1992, Husain 1995]; ATP + (deoxyribonucleotide)n + (deoxyribonucleotide)m -> ? (DNA ligase mutations drastically affect DNA synthesis, little effect on genetic recombination and repair of UV damage) [Engler 1982]; ATP + (deoxyribonucleotide)n + (deoxyribonucleotide)m -> AMP + diphosphate + (deoxyribonucleotide)m+n (nick-ligation and blunt-end or sticky-end ligation) [Cherepanov 2003]; ATP + (deoxyribonucleotide)n + (deoxyribonucleotide)m <=> AMP + diphosphate + (deoxyribonucleotide)m+n [Cherepanov 2001]; in the first, the ligase reacts with ATP to covalently modify an active site lysine residue with AMP. In the second step, the ligase transfers the AMP moiety to the 5'-phosphate group of the substrate DNA strand. In the third step, the 3'-hydroxyl group of the other strand reacts with the activated strand to give a native phosphodiester linkage with concomitant release of AMP [Kim 2010]; ATP + (deoxyribonucleotide)n-3'-hydroxyl + 5'-phospho-(deoxyribonucleotide)m -> (deoxyribonucleotide)n+m + AMP + diphosphate [Pawlowska 2016, Liu 2015]; ATP + [DNA ligase]-L-lysine -> [DNA ligase]-N6-(5'-adenylyl)-L-lysine + diphosphate [Liu 2015]
Substrates and products in Tequatrovirus T4: ATP + (deoxyribonucleotide)n + (deoxyribonucleotide)m -> AMP + diphosphate + (deoxyribonucleotide)n+m (DNA ligase III: repairs single-strand breaks in DNA, but is unable to perform either blunt end ligation or AMP-dependent relaxation of supercoiled DNA. The enzyme can join both the oligo(dT)*poly(rA) and oligo(rA)*poly(dT) hybrid substrates) [Lindahl 1992]; ATP + (deoxyribonucleotide)n + (deoxyribonucleotide)m -> AMP + diphosphate + (deoxyribonucleotide)n+m (ligates oligo(dT) with a poly(rA) complementary strand) [Lindahl 1992]; dATP + (deoxyribonucleotide)n + (deoxyribonucleotide)m -> dAMP + diphosphate + (deoxyribonucleotide)n+m [Lindahl 1992]; ATP + (deoxyribonucleotide)n + (deoxyribonucleotide)m -> AMP + diphosphate + (deoxyribonucleotide)n+m (catalyzes blunt end joining of DNA) [Engler 1982, Maunders 1993]; ATP + (deoxyribonucleotide)n + (deoxyribonucleotide)m -> AMP + diphosphate + (deoxyribonucleotide)n+m (joins DNA annealed to RNA and, to a slight extent, even RNA annealed to its complementary RNA strand) [Engler 1982]; ATP + DNA -> AMP + diphosphate + ? [Engler 1982]; dATP + (deoxyribonucleotide)n + (deoxyribonucleotide)m -> dAMP + diphosphate + (deoxyribonucleotide)n+m (at 0.5% of the activity relative to ATP) [Engler 1982]; ATP-diphosphate exchange reaction [Engler 1982, Maunders 1993, Doherty 1996]; ATP + (deoxyribonucleotide)n + (deoxyribonucleotide)m -> AMP + diphosphate + (deoxyribonucleotide)n+m (low DNA concentrations favor intramolecular reaction, i.e. recircularization, and higher concentrations favor intermolecular reaction, i.e. oligomerization and formation of recombinant molecules) [Maunders 1993]; ATP + (deoxyribonucleotide)n + (deoxyribonucleotide)m -> AMP + diphosphate + (deoxyribonucleotide)n+m (some activity in joining RNA molecules annealed to DNA and even RNA:RNA molecules) [Maunders 1993]; ATP + (deoxyribonucleotide)n + (deoxyribonucleotide)m -> AMP + diphosphate + (deoxyribonucleotide)n+m (reverse reaction is catalyzed, the enzyme behaves as an AMP-dependent endonuclease, yielding nicked DNA) [Maunders 1993]; ATP + (deoxyribonucleotide)n + (deoxyribonucleotide)m -> AMP + diphosphate + (deoxyribonucleotide)n+m (ligation of flush-ended DNAs) [Maunders 1993]; ATP + (deoxyribonucleotide)n + (deoxyribonucleotide)m -> AMP + diphosphate + (deoxyribonucleotide)n+m (With 10% polyethylene glycol 6000, both cohesive end ligation and blunt end ligation is increased at high concentrations of salt, 150-200 mM NaCl, or 200-250 mM KCl. With 10% polyethylene glycol 6000, intermolecular and intamolecular ligation occurs at low salt concentrations, 0.100 mM NaCl or 0-150 mM KCl. Only linear oligomers are formed by intermolecular ligation at the high concentrations) [Hayashi 1985]
Substrates and products in Tequatrovirus T4: ATP + (deoxyribonucleotide)n + (deoxyribonucleotide)m -> AMP + diphosphate + (deoxyribonucleotide)n+m (conversion of nicked circular DNA to closed circular DNA) [Pohl 1982]; ATP + (deoxyribonucleotide)n + (deoxyribonucleotide)m -> AMP + diphosphate + (deoxyribonucleotide)n+m [Ferretti 1981, Yang 1993, Rossi 1997, Husain 1995, Doherty 1996, Robin 1996, Vacek 2008, Meier 2008, Pack 2010a, Pack 2010b, Kim 2010, Wang 2010]; ATP + (deoxyribonucleotide)n + (deoxyribonucleotide)m -> AMP + diphosphate + (deoxyribonucleotide)n+m (joins the cohesive termini of bacteriophage lambda DNA covalently) [Moore 1976]; ATP + (deoxyribonucleotide)n + (deoxyribonucleotide)m <=> AMP + diphosphate + (deoxyribonucleotide)m+n (T4 DNA ligase is capable of joining 7-12mer DNA oligonucleotides containing in some cases up to 7 base pair mismatches) [Cherepanov 2001]; ATP + (deoxyribonucleotide)n + (deoxyribonucleotide)m -> AMP + diphosphate + (deoxyribonucleotide)m+n [Lamarche 2005, Patel 2008, Tang 2008, Nickens 2010]; ATP + (deoxyribonucleotide)n + (deoxyribonucleotide)m -> AMP + diphosphate + (deoxyribonucleotide)n+m (enzyme is most sensitive to lesions on the 3'end of the nick compared to the 5'end and to lesions located in the intact template strand. Substrates containing the 8-oxo-7,8-dihydroguanosine/A mismatch are more readily ligated than those with the 8-oxo-7,8-dihydroguanosine/C mismatch. Ligations of duplexes containing the 8-oxo-7,8-dihydroguanosine/T base pair that could adopt an anti-anti conformation proceeds with high efficiencies. An 8-oxo-7,8-dihydroguanosine/A mismatch-containing duplex behaves like 8-oxo-7,8-dihydroinosine/A. Km-values increase by 90-100-fold for 8-oxo-7,8-dihydroguanosine/C-, 8-oxo-7,8-dihydroinosine/C-, 8-oxo-7,8-dihydroinosine/A-, and 8-oxo-7,8-dihydroadenosine/T-containing duplexes compared to that of a G/C-containing duplex. Substrates containing guanidinohydantoin/A, guanidinohydantoin/G, spiroiminodihydantoin/A, and spiroiminodihydantoin/G base pairs exhibit Km values 20-70fold higher than that of the substrate containing a G/base pair, while the Km value for 8-oxo-7,8-dihydroguanosine/A is 5 times lower than that for G/C) [Zhao 2007]; ATP + (deoxyribonucleotide)n + (deoxyribonucleotide)m -> AMP + diphosphate + (deoxyribonucleotide)m+n (T4 DNA ligase catalyzes the formation of phosphodiester bonds between neighboring 3'-hydroxyl and 5'-phosphate ends in doublestranded DNA) [Guenther Sillero 2008]
Substrates and products in Tequatrovirus T4: ATP + clodronate -> adenosine 5'-triphosphate derivative of clodronate + diphosphate [Guenther Sillero 2008]; ATP + etidronate -> adenosine 5'-triphosphate derivative of etidronate + diphosphate [Guenther Sillero 2008]; ATP + methylenebisphosphonate -> adenosine 5'-triphosphate derivative of methylenebisphosphonate + diphosphate [Guenther Sillero 2008]; ATP + tripolyphosphate -> adenosine 5'-triphosphate derivative of tripolyphosphate + diphosphate [Guenther Sillero 2008, Sillero 2009]; T4 DNA can adenylate the 5'-phosphorylated donor DNA substrate with a DNA template, ATP, and an acceptor strand that has a strategically chosen C-T acceptor-template mismatch directly adjacent to the adenylation site, between 0.5 and 10 mM ATP the adenylation yield is high (about 60%), whereas the yield is lower outside of this range [Patel 2008]; ATP + (deoxyribonucleotide)n + (deoxyribonucleotide)m <=> AMP + diphosphate + (deoxyribonucleotide)m+n (in the first step of catalysis, DNA ligase binds ATP, forming a high-energy covalent enzyme-nucleotide complex. Nucleophilic attack on the alpha-phosphorus of ATP results in cleavage of the triphosphate moiety, formation of the enzyme-AMP epsilon-amino lysyl phosphoramidate, and release of the diphosphate) [Cherepanov 2008]; successful ligation for G:C and no ligation for G:T is observed when oxanine is employed adjacent to guanine in the ligation junction [Pack 2010a]; base-pairing of oxanine and cytosine between the ligation fragment and template influences the ligation performance of the T4 DNA ligase to a lesser degree compared to guanine-cytosine base pairing [Pack 2010b]; ATP + (2E,6E)-farnesyl diphosphate -> adenosine 5'-((2E,6E)-farnesyl triphosphate) + diphosphate [Sillero 2009]; ATP + (2E,6E)-farnesyl triphosphate -> adenosine 5'-((2E,6E)-farnesyl tetraphosphate) + diphosphate [Sillero 2009]; ATP + dimethylallyl diphosphate -> adenosine 5'-dimethylallyltriphosphate + diphosphate [Sillero 2009]; ATP + geranyl diphosphate -> adenosine 5'-geranyl triphosphate + diphosphate [Sillero 2009]; ATP + geranyl triphosphate -> adenosine 5'-geranyl tetraphosphate + diphosphate [Sillero 2009]; ATP + isopentenyl diphosphate -> adenosine 5'-isopentenyl triphosphate + diphosphate [Sillero 2009]; ATP + isopentenyl triphosphate -> adenosine 5'-isopentenyl tetraphosphate + diphosphate [Sillero 2009]; adenosine 5'-[alpha-thio]-triphosphate + (deoxyribonucleotide)n + (deoxyribonucleotide)m -> ? (the reaction rate is slower relative to reactions that use ATP. With adenosine 5'-[alpha-thio]-triphosphateas the cofactor, the ligase displays a significantly higher selectivity for ternary substrates having matched base pairs at the nick site) [Kim 2010]
Substrates and products in Tequatrovirus T4: adenosine 5'-[beta,gamma-imido]-triphosphate + (deoxyribonucleotide)n + (deoxyribonucleotide)m -> ? (the ATP analogue has a different reactivity in the first reaction to adenylate the probe strand but the overall selectivity does not deviate from those observed when ATP is used) [Kim 2010]; adenosine 5'-[gamma-thio]-triphosphate + (deoxyribonucleotide)n + (deoxyribonucleotide)m -> ? (the ATP analogue has a different reactivity in the first reaction to adenylate the probe strand but the overall selectivity does not deviate from those observed when ATP is used) [Kim 2010]; AMP + (deoxyribonucleotide)n + (deoxyribonucleotide)m -> ? (the reaction rate is slower relative to reactions that use ATP) [Kim 2010]; T4 ligase has a low specificity for adenylating the 5' strand, the ternary complexes having A:G, G:A and C:C mismatched base pairs are efficient substrates for adenylation even though they yield little ligated product [Kim 2010]; ligation by T4 DNA ligase is dependent on the formation of a double stranded DNA duplex of at least five base pairs surrounding the site of ligation. However, ligations can be performed effectively with overhangs smaller than five base pairs and oligonucleotides as small as octamers, in the presence of a second, complementary oligonucleotide [Horspool 2010]; T4 DNA ligase is also able to capture RNA strands in which a tethered monodeoxynucleoside has acquired a 5' phosphate. The ligation reaction therefore mimics the partition step of a selection for nucleoside kinase (deoxy)ribozymes [Nickens 2010]; ATP + (deoxyribonucleotide)n + (deoxyribonucleotide)m -> AMP + diphosphate + (deoxyribonucleotide)n+m (both adenylyl transfer and phosphodiester bond formation appear to be effectively irreversible under the reaction conditions tested. The rates of the slowest chemical steps for reaction of both phosphorylated substrate and adenylylated substrate are found to be 10times faster than the steady state turnover rates for each substrate, suggesting that the true rate-limiting step during turnover is release of the ligated product or a post-product release conformational change) [Lohman 2011]
Cofactors in Tequatrovirus T4: ATP [Vacek 2008, Guenther Sillero 2008, Patel 2008, Meier 2008, Cherepanov 2008, Tang 2008, Pack 2010a, Pack 2010b, Sillero 2009, Kim 2010, Horspool 2010, Pawlowska 2016]; ATP (the ligation does not take place unless ATP is added to the ligation mixture) [Wang 2010]; ATP (required) [Nickens 2010]; adenosine-5'-O-(P2,P3-hypo-P1-oxo)-triphosphate and adenosine-5'-O-(P2,P3-hypo-P1-thio)-triphosphate are efficient cofactors [Pawlowska 2016]
Metals and ions in Tequatrovirus T4: Mg2+ (required) [Lindahl 1992, Engler 1982]; Mg2+ (optimal concentration: 10 mM) [Engler 1982, Maunders 1993]; Mn2+ (25% as effective as Mg2+ in activation) [Engler 1982, Maunders 1993]; K+ (polyethylene glycol 6000, 15%, stimulates, when NaCl and KCl are both absent. With 10% polyethylene glycol 6000, both cohesive and blunt end ligation are increased at high concentrations of salt, 150-200 mM NaCl, or 200-250 mM KCl. With 10% polyethylene glycol 6000, intermolecular and intramolecular ligation occurs at low salt concentrations, 0.1 mM NaCl or 0-150 mM KCl. Only linear oligomers are formed by intermolecular ligation at the high concentrations) [Hayashi 1985]; Na+ (polyethylene glycol 6000, 15%, stimulates, when NaCl and KCl are both absent. With 10% polyethylene glycol 6000, both cohesive end ligation and blunt end ligation are increased at high concentrations of salt, 150-200 mM NaCl, or 200-250 mM KCl. With 10% polyethylene glycol 6000, intermolecular and intramolecular ligation occurs at low salt concentrations, 0.1 mM NaCl or 0-150 mM KCl. Only linear oligomers are formed by intermolecular ligation at the high concentrations) [Hayashi 1985]; Mg2+ (divalent cation required for activity, maximal activity at approx. 10 mM) [Cherepanov 2003]; Mn2+ (divalent cation required for activity) [Cherepanov 2003]; Mg2+ (10 mM, required for activity) [Vacek 2008]; Mg2+ (required for activity) [Cherepanov 2008]; Mg2+ (the ligation does not take place unless Mg2+ is added to the ligation mixture) [Wang 2010]
Activators (+) in Tequatrovirus T4: Reducing agent (reducing agents, e.g. 2-mercaptoethanol or dithiothreitol required) [Engler 1982, Maunders 1993]; Hexamine cobalt chloride (maximal stimulation at 0.001-0.0015 mM, blunt end ligation is stimulated 50fold, but cohesive end ligation only 5fold) [Maunders 1993]; Polyethylene glycol (polyethylene glycol 8000, maximal stimulation at 15%) [Maunders 1993]; T4RNA ligase (stimulates T4 DNA ligase activity) [Maunders 1993]; Polyethylene glycol (polyethylene glycol 6000, 15%, stimulates, when NaCl and KCl are both absent. With 10% polyethylene glycol 6000, both cohesive end ligation and blunt end ligation are increased at high concentrations of salt, 150-200 mM NaCl, or 200-250 mM KCl. With 10% polyethylene glycol 6000, intermolecular and intramolecular ligation occurs at low salt concentrations, 0.1 mM NaCl or 0-150 mM KCl. Only linear oligomers are formed by intermolecular ligation at the high concentrations) [Hayashi 1985]
Inhibitors (-) in Tequatrovirus T4: Cs+ [Engler 1982]; dATP (competitive with respect to ATP) [Engler 1982]; K+ [Engler 1982]; Li+ [Engler 1982]; Na+ [Engler 1982]; NH4+ [Engler 1982]; spermidine [Engler 1982, Maunders 1993]; spermine [Engler 1982, Maunders 1993]; Cs+ (0.2 M) [Maunders 1993]; dATP [Maunders 1993]; K+ (0.2 M) [Maunders 1993]; Li+ (0.2 M) [Maunders 1993]; Na+ (0.2 M) [Maunders 1993]; NH4+ (0.2 M) [Maunders 1993]; phosphate (inhibits blunt end ligation) [Maunders 1993]; K+ (extent of inhibition varies with the terminal sequence of the duplex DNA used as substrate) [Hayashi 1985]; Na+ (extent of inhibition varies with the terminal sequence of the duplex DNA used as substrate. Resistance to inhibition in the order from strong to weak: HindIII, PstI, EcoRI, BamHI, SalI in cohesive end ligation, and EcoRV, ScaI, PvuII, NruI in blunt end ligation) [Hayashi 1985]; ATP (5 mM and higher. 5 mM, completely inhibits blunt end ligation, only 8% reduces ligation of cohesive DNA ends) [Ferretti 1981]; spermidine (10 mM, inhibits joining of DNA blunt ends, no effect on the joining of cohesive termini) [Ferretti 1981]; AMPPNP (no inhibition) [Doherty 1996]; (7R,9R)-idarubicin [Robin 1996]; 4',6-Diamidino-2-phenylindole [Robin 1996]; doxorubicin [Robin 1996]; Ethidium bromide [Robin 1996]; not inhibited by pamidronate [Guenther Sillero 2008]; not inhibited by 2,4-diamino-7-dimethylamino-pyrimido[4,5-d]pyrimidine, trimethoprim, and methotrexate [Meier 2008]; not inhibited by adenosine-5'-O-(P2,P3-hypo-P1-oxo)-triphosphate and adenosine-5'-O-(P2,P3-hypo-P1-thio)-triphosphate [Pawlowska 2016]
KM in Tequatrovirus T4: 0.0000015 mM for DNA (internal phosphomonoesters in nicked natural DNA) [Engler 1982]; 0.0006 mM for DNA (for either the joining of oligo(dT)10 on poly(dA) or the joining of DNA fragments with a two base-pair overhang generated by a restriction enzyme) [Engler 1982]; 0.014 mM for ATP (joining reaction) [Engler 1982]; 0.05 mM for DNA (blunt end joining) [Engler 1982]; 0.0006 mM for ATP [Cherepanov 2003]; KM-values as a function of 3'-base pair identity [Lamarche 2005]; Km-values increase by 90-100-fold for 8-oxo-7,8-dihydroguanosine/C-, 8-oxo-7,8-dihydroinosine/C-, 8-oxo-7,8-dihydroinosine/A-, and 8-oxo-7,8-dihydroadenosine/T-containing duplexes compared to that of a G/C-containing duplex. Substrates containing guanidinohydantoin/A, guanidinohydantoin/G, spiroiminodihydantoin/A, and spiroiminodihydantoin/G base pairs exhibited Km values 20-70-fold higher than that of the substrate containing a G/base pair, while the Km value for 8-oxo-7,8-dihydroguanosine/A is 5 times lower than that for G/C [Zhao 2007]; 0.024 mM for methylenebisphosphonate (in 50 mM HEPES/KOH (pH 7.2), 1 mM dithiothreitol, 5 mM MgCl2, at 30°C) [Guenther Sillero 2008]; 0.08 mM for clodronate (in 50 mM HEPES/KOH (pH 7.2), 1 mM dithiothreitol, 5 mM MgCl2, at 30°C) [Guenther Sillero 2008]; 0.73 mM for etidronate (in 50 mM HEPES/KOH (pH 7.2), 1 mM dithiothreitol, 5 mM MgCl2, at 30°C) [Guenther Sillero 2008]; 1.3 mM for tripolyphosphate (in 50 mM HEPES/KOH (pH 7.2), 1 mM dithiothreitol, 5 mM MgCl2, at 30°C) [Guenther Sillero 2008]; 0.05 mM for farnesyl diphosphate [Sillero 2009]; 0.15 mM for (2E,6E)-farnesyl triphosphate [Sillero 2009]; 0.21 mM for geranyl diphosphate [Sillero 2009]; 0.31 mM for geranyl triphosphate [Sillero 2009]; 0.63 mM for isopentenyl triphosphate [Sillero 2009]; 2.3 mM for isopentenyl diphosphate [Sillero 2009]; 4 mM for dimethylallyl diphosphate [Sillero 2009]
kcat in Tequatrovirus T4: turnover numbers as a function of 3'-base pair identity [Lamarche 2005]; 0.0006 s-1 for methylenebisphosphonate (in 50 mM HEPES/KOH (pH 7.2), 1 mM dithiothreitol, 5 mM MgCl2, at 30°C) [Guenther Sillero 2008]; 0.0041 s-1 for clodronate (in 50 mM HEPES/KOH (pH 7.2), 1 mM dithiothreitol, 5 mM MgCl2, at 30°C) [Guenther Sillero 2008]; 0.0062 s-1 for tripolyphosphate (in 50 mM HEPES/KOH (pH 7.2), 1 mM dithiothreitol, 5 mM MgCl2, at 30°C) [Guenther Sillero 2008]; 0.07 s-1 for etidronate (in 50 mM HEPES/KOH (pH 7.2), 1 mM dithiothreitol, 5 mM MgCl2, at 30°C) [Guenther Sillero 2008]; 0.0008 s-1 for geranyl diphosphate [Sillero 2009]; 0.0028 s-1 for farnesyl diphosphate [Sillero 2009]; 0.0316 s-1 for isopentenyl diphosphate [Sillero 2009]; 0.0319 s-1 for geranyl triphosphate [Sillero 2009]; 0.0349 s-1 for (2E,6E)-farnesyl triphosphate [Sillero 2009]; 0.0492 s-1 for dimethylallyl diphosphate [Sillero 2009]; 0.0729 s-1 for isopentenyl triphosphate [Sillero 2009]; steady state experiments with a nicked substrate containing juxtaposed dC and 5'-phosphorylated dT deoxynucleotides yield kcat and kcat/Km values of 0.4/sec and 150/microM/sec, respectively. Under identical reaction conditions, turnover of an adenylylated version of this substrate yield kcat and kcat/Km values of 0.64/sec and 240 microM/sec [Lohman 2011]
kcat/KM in Tequatrovirus T4: 0.0038 mM-1 s-1 for geranyl diphosphate [Sillero 2009]; 0.0123 mM-1 s-1 for dimethylallyl diphosphate [Sillero 2009]; 0.0138 mM-1 s-1 for isopentenyl diphosphate [Sillero 2009]; 0.056 mM-1 s-1 for farnesyl diphosphate [Sillero 2009]; 0.103 mM-1 s-1 for geranyl triphosphate [Sillero 2009]; 0.116 mM-1 s-1 for isopentenyl triphosphate [Sillero 2009]; 0.232 mM-1 s-1 for farnesyl triphosphate [Sillero 2009]
Variants in Tequatrovirus T4: K159L (the inactive His-K159L substitution mutant is unable to self-associate, but still possesses AMP-dependent DNA nicking activity, no blunt end ligation. Mutant enzyme His-N-DELTA80 catalyzes no blunt end ligation and no AMP-dependent activity. Mutant enzyme His-C-DELTA57has no blunt end ligation activity, no AMP-dependent activity, low nick joining activity and low ATP binding. Mutant enzyme His-K159L has no blunt end ligation activity, no nick joining activity, no ATP binding, no DNA binding, and no AMP-dependent activity) [Rossi 1997]
Subunits in Tequatrovirus T4: monomer [Lindahl 1992, Doherty 1996]; monomer (1 * 63000, PAGE under denaturing and reducing conditions) [Engler 1982, Maunders 1993]
Molecular weight in Tequatrovirus T4: 63000 Da (1 * 63000, PAGE under denaturing and reducing conditions) [Engler 1982, Maunders 1993]; 68000 Da (gel filtration) [Engler 1982, Maunders 1993]
pH optimum in Tequatrovirus T4: 7.2-7.8 (joining of nicks in Tris-HCl buffer) [Engler 1982, Maunders 1993]; 6.5 (ATP-diphosphate exchange reaction) [Maunders 1993]; 7.5-8 (joining of DNA) [Maunders 1993]; 7.5 (assay at) [Lohman 2011]
pH range in Tequatrovirus T4: 6.9-8 (6.9: 46% of maximal activity, 8.0: 65% of maximal activity) [Engler 1982]; 6.9-8.3 (6.9: 40% of maximal activity, 8.3: 65% of maximal activity, joing of DNA) [Maunders 1993]
Temperature optimum in Tequatrovirus T4: 25 °C (joining of the blunt ends of duplex structures 16 nucleotides or longer) [Engler 1982]; 25 °C (blunt end ligation, 16mer or longer) [Engler 1982]; 4 °C (ligation of cohesive ends) [Maunders 1993]; 37 °C (sealing nicks) [Maunders 1993]; 10-16 °C (when polyethylene glycol is not present) [Hayashi 1985]; 37 °C (with 10% polyethylene glycol 6000 intermolecular ligation at high concentrations of salt is stimulated by raising the temperature from 19°C to 37°C) [Hayashi 1985]; 16 °C (assay at) [Lohman 2011]
Thermal stability in Tequatrovirus T4: 38 °C (inactivation temperature, Q10: 2.3) [Pohl 1982]
Stability in Tequatrovirus T4: a 10 U/ml dilution loses 40% of its activity in 3 months [Maunders 1993]; T4 DNA ligase gradually lose their activity when incubated at temperatures above 0°C [Cherepanov 2003]
Storage in Tequatrovirus T4: -20°C, high concentrations of enzyme are very stable [Maunders 1993]; -20°C, storage below -20°C is detrimental [Maunders 1993]
Cloning in Tequatrovirus T4: expressed in Escherichia coli BL21(DE3)pLysS cells [Patel 2008]; an adenylate kinase-T4 DNA ligase fusion protein is expressed in Escherichia coli XL1-Blue cells [Liu 2015]
Purification in Tequatrovirus T4: Sepharose column chromatography and hydroxyapatite column chromatography [Meier 2008]; Blue Sepharose and Ni-NTA column chromatography [Liu 2015]
Application in Tequatrovirus T4: analysis (essential reagent in studies on nucleic acid structure and metabolism. In combination with polynucleotide kinase end-group labeling, DNA ligase can be used to identify 3'- and 5'-end groups at single-strand interruptions by nearest neighbor analysis. DNA) [Engler 1982]; synthesis (plays an important role for recombination of DNA fragments in vitro) [Pohl 1982]; analysis (DNA automaton based on FokI without ligase has similar efficiency as with ligase in the context of automaton reactions. Other enzymes (HgaI, BsmFI, BbsI, and BseMII) show more discrepancy between with and without ligase) [Chen 2007]

Enzyme: EC 6.5.1.1: DNA ligase (ATP).
Protein in Tequatrovirus T4: studied in [Lindahl 1992, Engler 1982, Maunders 1993, Hayashi 1985, Pohl 1982, Ferretti 1981, Moore 1976, Yang 1993, Rossi 1997, Husain 1995, Doherty 1996, Robin 1996, Cherepanov 2003, Cherepanov 2001, Lamarche 2005, Chen 2007, Zhao 2007, Vacek 2008, Guenther Sillero 2008, Patel 2008, Meier 2008, Cherepanov 2008, Tang 2008, Pack 2010a, Pack 2010b]; studied in [Sillero 2009, Kim 2010, Wang 2010, Horspool 2010, Nickens 2010, Lohman 2011, Pawlowska 2016, Liu 2015]
Names used in Tequatrovirus T4: T4 DNA ligase [Cherepanov 2003, Cherepanov 2001, Vacek 2008, Guenther Sillero 2008, Patel 2008, Meier 2008, Cherepanov 2008, Tang 2008, Pack 2010a, Pack 2010b, Sillero 2009, Wang 2010, Horspool 2010, Nickens 2010, Lohman 2011, Pawlowska 2016, Liu 2015]; DNA ligase [Lamarche 2005]; T4 lig [Vacek 2008]; ATP-dependent DNA ligase [Kim 2010, Pawlowska 2016]

References:
[Lindahl 1992] Lindahl, T.; Barnes, D.E. Mammalian DNA ligases (1992), Annu. Rev. Biochem., 61, 251-281.
[Engler 1982] Engler, M.J.; Richardson, C.C. DNA ligases (1982), The Enzymes, 3rd Ed. (Boyer, P. D. , ed. ), 15, 3-29.
[Maunders 1993] Maunders, M.J. DNA and RNA ligases (EC 6.5.1.1, EC 6.5.1.2, and EC 6.5.1.3) (1993), Methods Mol. Biol., 16, 213-230.
[Hayashi 1985] Hayashi, K.; Nakazawa, M.; Ishizaki, Y.; Obayashi, A. Influence of monovalent cations on the activity of T4 DNA ligase in the presence of polyethylene glycol (1985), Nucleic Acids Res., 13, 3261-3271.
[Pohl 1982] Pohl, F.M.; Thomae, R.; Karst, A. Temperature dependence of the activity of DNA-modifying enzymes: endonucleases and DNA ligase (1982), Eur. J. Biochem., 123, 141-152.
[Ferretti 1981] Ferretti, L.; Sgaramella, V. Specific and reversible inhibition of the blunt end joining activity of the T4 DNA ligase (1981), Nucleic Acids Res., 9, 3695-3705.
[Moore 1976] Moore, S.K.; James, E. Purification and electrophoretic assay of T4-induced polynucleotide ligase for the in vitro construction of recombinant DNA molecules (1976), Anal. Biochem., 75, 545-554.
[Yang 1993] Yang, S.; Becker, F.F.; Chan, J.Y.H. Biochemical characterization of a protein inhibitor for DNA ligase I from human cells (1993), Biochem. Biophys. Res. Commun., 191, 1004-1013.
[Rossi 1997] Rossi, R.; Montecucco, A.; Ciarrocchi, G.; Biamonti, G. Functional characterization of the T4 DNA ligase: a new insight into the mechanism of action (1997), Nucleic Acids Res., 25, 2106-2113.
[Husain 1995] Husain, I.; Tomkinson, A.E.; Burkhart, W.A.; Moyer, M.B.; Ramos, W.; Mackey, Z.B.; Besterman, J.M.; Chen, J. Purification and characterization of DNA ligase III from bovine testes. Homology with DNA ligase II and vaccinia DNA ligase (1995), J. Biol. Chem., 270, 9683-9690.
[Doherty 1996] Doherty, A.J.; Ashford, S.R.; Subramanya, H.S.; Wigley, D.B. Bacteriophage T7 DNA ligase. Overexpression, purification, crystallization, and characterization (1996), J. Biol. Chem., 271, 11083-11089.
[Robin 1996] Robin, P.; Lindahl, T. DNA ligase IV from HeLa cell nuclei (1996), J. Biol. Chem., 271, 24257-24261.
[Cherepanov 2003] Cherepanov, A.V.; de Vries, S. Kinetics and thermodynamics of nick sealing by T4 DNA ligase (2003), Eur. J. Biochem., 270, 4315-4325.
[Cherepanov 2001] Cherepanov, A.; Yildirim, E.; De Vries, S. Joining of short DNA oligonucleotides with base pair mismatches by T4 DNA ligase (2001), J. Biochem., 129, 61-68.
[Lamarche 2005] Lamarche, B.J.; Showalter, A.K.; Tsai, M.D. An error-prone viral DNA ligase (2005), Biochemistry, 44, 8408-8417.
[Chen 2007] Chen, P.; Li, J.; Zhao, J.; He, L.; Zhang, Z. Differential dependence on DNA ligase of type II restriction enzymes: a practical way toward ligase-free DNA automation (2007), Biochem. Biophys. Res. Commun., 353, 733-737.
[Zhao 2007] Zhao, X.; Muller, J.G.; Halasyam, M.; David, S.S.; Burrows, C.J. In vitro ligation of oligodeoxynucleotides containing C8-oxidized purine lesions using bacteriophage T4 DNA ligase (2007), Biochemistry, 46, 3734-3744.
[Vacek 2008] Vacek, J.; Cahova, K.; Palecek, E.; Bullard, D.R.; Lavesa-Curto, M.; Bowater, R.P.; Fojta, M. Label-free electrochemical monitoring of DNA ligase activity (2008), Anal. Chem., 80, 7609-7613.
[Guenther Sillero 2008] Guenther Sillero, M.A.; de Diego, A.; Perez-Zuniga, F.J.; Sillero, A. Synthesis of bisphosphonate derivatives of ATP by T4 DNA ligase, ubiquitin activating enzyme (E1) and other ligases (2008), Biochem. Pharmacol., 75, 1959-1965.
[Patel 2008] Patel, M.P.; Baum, D.A.; Silverman, S.K. Improvement of DNA adenylation using T4 DNA ligase with a template strand and a strategically mismatched acceptor strand (2008), Bioorg. Chem., 36, 46-56.
[Meier 2008] Meier, T.I.; Yan, D.; Peery, R.B.; McAllister, K.A.; Zook, C.; Peng, S.B.; Zhao, G. Identification and characterization of an inhibitor specific to bacterial NAD+-dependent DNA ligases (2008), FEBS J., 275, 5258-5271.
[Cherepanov 2008] Cherepanov, A.V.; Doroshenko, E.V.; Matysik, J.; de Vries, S.; de Groot, H.J. The associative nature of adenylyl transfer catalyzed by T4 DNA ligase (2008), Proc. Natl. Acad. Sci. USA, 105, 8563-8568.
[Tang 2008] Tang, H.; Yang, X.; Wang, K.; Tan, W.; Li, H.; He, L.; Liu, B. RNA-templated single-base mutation detection based on T4 DNA ligase and reverse molecular beacon (2008), Talanta, 75, 1388-1393.
[Pack 2010a] Pack, S.P.; Doi, A.; Choi, Y.S.; Kim, H.B.; Makino, K. Accurate guanine:cytosine discrimination in T4 DNA ligase-based single nucleotide polymorphism analysis using an oxanine-containing ligation fragment (2010), Anal. Biochem., 398, 257-259.
[Pack 2010b] Pack, S.P.; Doi, A.; Choi, Y.S.; Kodaki, T.; Makino, K. Biomolecular response of oxanine in DNA strands to T4 polynucleotide kinase, T4 DNA ligase, and restriction enzymes (2010), Biochem. Biophys. Res. Commun., 391, 118-122.
[Sillero 2009] Sillero, M.A.; de Diego, A.; Tavares, J.E.; Silva, J.A.; Perez-Zuniga, F.J.; Sillero, A. Synthesis of ATP derivatives of compounds of the mevalonate pathway (isopentenyl di- and triphosphate; geranyl di- and triphosphate, farnesyl di- and triphosphate, and dimethylallyl diphosphate) catalyzed by T4 RNA ligase, T4 DNA ligase and other ligases (2009), Biochem. Pharmacol., 78, 335-343.
[Kim 2010] Kim, J.; Mrksich, M. Profiling the selectivity of DNA ligases in an array format with mass spectrometry (2010), Nucleic Acids Res., 38, e2.
[Wang 2010] Wang, X.; Dong, P.; Yun, W.; Xu, Y.; He, P.; Fang, Y. Detection of T4 DNA ligase using a solid-state electrochemiluminescence biosensing switch based on ferrocene-labeled molecular beacon (2010), Talanta, 80, 1643-1647.
[Horspool 2010] Horspool, D.R.; Coope, R.J.; Holt, R.A. Efficient assembly of very short oligonucleotides using T4 DNA ligase (2010), BMC Res. Notes, 3, 291.
[Nickens 2010] Nickens, D.G.; Bardiya, N.; Patterson, J.T.; Burke, D.H. Template-directed ligation of tethered mononucleotides by T4 DNA ligase for kinase ribozyme selection (2010), PLoS ONE, 5, e12368.
[Lohman 2011] Lohman, G.J.; Chen, L.; Evans, T.C. Kinetic characterization of single strand break ligation in duplex DNA by T4 DNA ligase (2011), J. Biol. Chem., 286, 44187-44196.
[Pawlowska 2016] Pawlowska, R.; Korczynski, D.; Nawrot, B.; Stec, W.J.; Chworos, A. The alpha-thio and/or beta-gamma-hypophosphate analogs of ATP as cofactors of T4 DNA ligase (2016), Bioorg. Chem., 67, 110-115 .
[Liu 2015] Liu, X.; Huang, A.; Luo, D.; Liu, H.; Han, H.; Xu, Y.; Liang, P. Use of adenylate kinase as a solubility tag for high level expression of T4 DNA ligase in Escherichia coli (2015), Protein Expr. Purif., 109, 79-84 .